Escherichia coli K-12 MG1655: enzymatic reactions outside pathways, EC 4.6

Source: EcoCyc

Reactions:
- ATP => cyclic-AMP + diphosphate (EC 4.6.1.1; ADENYLATECYC-RXN)
   enzyme: adenylate cyclase, encoded by cyaA (b3806); cofactors: Mg2+; inhibited by GTP (noncompetitive), 5'-D-arabinosyladenine triphosphate (competitive), diphosphate (noncompetitive), ADP (noncompetitive), ATP (allosteric), Ca2+; Km ATP 270 µM, ATP 450 µM, ATP 1000 µM; kcat ATP 1.67 /s; evidence: experimental, PMID 4310317, 4552540, 6300054, 3017931, 18620542. Note: The first partial purification and characterization of the enzyme was done with E. coli Crooke's strain [PMID 4897910, 4921064].  A truncated form of the enzyme containing only the N-terminal residues 83-341 has adenylate cyclase activity similar to the full-length enzyme [PMID 3049583]. Purification and activity of the catalytic domain consisting of residues 2-446 has been reported [PMID 18620542].
- a single-stranded RNA + H2O => 2 rRNA fragment (EC 4.6.1.21; RXN0-6527; location: periplasmic space (sensu Gram-negative Bacteria))
   enzyme: RNase I endoribonuclease, encoded by rna (b0611); inhibited by Mg2+, Ca2+; evidence: experimental, PMID 1091648
- a double-stranded RNA => an [RNA]-3'-ribonucleoside-2',3'-cyclophosphate + a 5'-hydroxyl terminated RNA (EC 4.6.1.22; RXN-19924)
   enzyme: tmRNA endonuclease, encoded by chpB (b4225); evidence: experimental, PMID 15901733. Note: ChpB cleaves at ACY sites, where Y is an A, T, or G. It cleaves at the 5' side of the A residue, yielding a 2'3'-cyclic phosphate and a 5' hydroxyl group [PMID 15901733].
- an mRNA + H2O => 2 mRNA fragments (EC 4.6.1.21; 3.1.27.6-RXN; location: periplasmic space (sensu Gram-negative Bacteria))
   enzyme: RNase I endoribonuclease, encoded by rna (b0611); inhibited by Ca2+, Mg2+; evidence: experimental, PMID 1091648
- GTP => cyclic-GMP + diphosphate (EC 4.6.1.2; GUANYLCYC-RXN)
   enzyme: guanylate cyclase, gene not recorded (protein GUANYLCYC-MONOMER); cofactors: Mn2+; inhibited by fluoride. Note: Guanylate cyclase catalyzes the synthesis of cyclic GMP. The enzyme is distinct from adenylate cyclase. [PMID 6115852] Its genetics are unknown.
- 23S rRNA + H2O => 2 rRNA fragment (EC 4.6.1.21; RXN0-6526; location: periplasmic space (sensu Gram-negative Bacteria))
   enzyme: RNase I endoribonuclease, encoded by rna (b0611); evidence: experimental, PMID 1091648
